Butanoate metabolism in Corynebacterium striatum
Subsystem of iCstr1115FB23 (BioModels MODEL2304270002), a genome-scale metabolic model of Corynebacterium striatum. It holds 13 reactions and 21 genes.

1. 4-aminobutyrate transaminase (ABTA), EC 2.6.1.19
   4-Aminobutanoate + 2-Oxoglutarate => L-Glutamate + Succinic semialdehyde  (default)
   Genes: gabT

2. Succinate-semialdehyde dehydrogenase (NAD) (SSALx), EC 1.2.1.16, 1.2.1.24
   H2O + NAD+ + Succinic semialdehyde => 2 H+ + NADH + Succinate  (default)
   Genes: I6I72_RS07470 or I6I72_RS02055 or I6I72_RS03570 or I6I72_RS03580

3. Succinyl-CoA:acetate CoA transferase (SUCOAACTr), EC 2.8.3.18
   Acetate + Succinyl-CoA <=> Acetyl-CoA + Succinate  (default)
   Genes: I6I72_RS09645

4. Acetyl-CoA C-acetyltransferase (ACACT1r), EC 2.3.1.9
   2 Acetyl-CoA <=> Acetoacetyl-CoA + CoA  (default)
   Genes: I6I72_RS07995 or I6I72_RS02460 or I6I72_RS03815

5. 3-hydroxyacyl-CoA dehydrogenase (acetoacetyl-CoA) (HACD1), EC 1.1.1.35
   Acetoacetyl-CoA + H+ + NADH <=> (S)-3-Hydroxybutanoyl-CoA + NAD+  (default)
   Genes: I6I72_RS07985 or I6I72_RS02425

6. 3-hydroxyacyl-CoA dehydratase (3-hydroxybutanoyl-CoA) (ECOAH1), EC 4.2.1.150, 4.2.1.17, 4.2.1.55
   (S)-3-Hydroxybutanoyl-CoA <=> Crotonoyl-CoA + H2O  (default)
   Genes: I6I72_RS08000 or I6I72_RS02450

7. 3-hydroxyacyl-CoA dehydrogenase (acetoacetyl-CoA) (HACD1i), EC 1.1.1.35
   (S)-3-Hydroxybutanoyl-CoA + NAD+ => Acetoacetyl-CoA + H+ + NADH  (default)
   Genes: I6I72_RS07985 or I6I72_RS02425

8. Succinate-semialdehyde dehydrogenase (NADP) (SSALy), EC 1.2.1.16, 1.2.1.79
   H2O + NADP+ + Succinic semialdehyde => 2 H+ + NADPH + Succinate  (default)
   Genes: I6I72_RS07470 or I6I72_RS02055 or I6I72_RS03570 or I6I72_RS03580 or I6I72_RS06445

9. Succinyl-coA reductase (NADPH) (SSCOARy), EC 1.2.1.76
   H+ + NADPH + Succinyl-CoA <=> CoA + NADP+ + Succinic semialdehyde  (default)
   Genes: I6I72_RS07470

10. Acetolactate synthase (ACLS), EC 2.2.1.6
   H+ + 2 Pyruvate => (S)-2-Acetolactate + CO2  (default)
   Genes: I6I72_RS03535 or (ilvN and I6I72_RS01165)

11. Acetolactate decarboxylase (ACLDC), EC 4.1.1.5
   (S)-2-Acetolactate + H+ => R Acetoin + CO2  (default)
   Genes: budA

12. Acetoin dehydrogenase (ACTD), EC 1.1.1.303
   R Acetoin + NAD+ => Diacetyl + H+ + NADH  (default)
   Genes: I6I72_RS05500

13. Pyruvate formate lyase (PFL), EC 2.3.1.54
   CoA + Pyruvate => Acetyl-CoA + Formate  (default)
   Genes: I6I72_RS09940 or pflA or (I6I72_RS09940 and pflA)

Genes: gabT, I6I72_RS07995, I6I72_RS02460, I6I72_RS03815, budA, I6I72_RS03535, ilvN, I6I72_RS01165, I6I72_RS05500, I6I72_RS08000, I6I72_RS02450, I6I72_RS07985, I6I72_RS02425, I6I72_RS09940, pflA, I6I72_RS07470, I6I72_RS02055, I6I72_RS03570, I6I72_RS03580, I6I72_RS06445, I6I72_RS09645